PYGO2: pathway-derived functional interactions
Reactome functional interaction network. Organism: Homo sapiens.

PYGO2 acts on [catalysis, same complex, shared input] TCF7L1, TCF7L2.
PYGO2 acts on [catalysis] AXIN1, CCND1, EN1, EN2, H4C1, MMP7, MYC, MYCL, MYCN, PPARD, TBXT.
PYGO2 is functionally linked, without direction, to [same complex, shared input] ARID1A, ASH2L, BCL9, BCL9L, CREBBP, CTNNB1, EP300, EP400, HELLS, HLTF, KMT2D, LEF1, MEN1, RBBP5, SMAD1, SMAD4, SMARCA1, SMARCA2, SMARCA4, SMARCA5, SMARCAL1, SMARCB1, SMARCC1, SMARCC2, SMARCD1, SMARCD2, SMARCD3, SMARCE1, SRCAP.
PYGO2 is functionally linked, without direction, to [shared input] APC, BTRC, CTBP1.